L-leucine biosynthesis in Escherichia coli (strain UTI89 / UPEC)

Class: Amino-acid biosynthesis

Sub-pathway: L-leucine from 3-methyl-2-oxobutanoate
Step 1 of 4: 2-isopropylmalate synthase, gene leuA (UTI89_C0081), UniProt Q1RGC3, EC 2.3.3.13
  3-methyl-2-oxobutanoate + acetyl-CoA + H2O = (2S)-2-isopropylmalate + CoA + H(+) [RHEA:21524]
  Cofactors: Mn(2+)
  Location: Cytoplasm
  Evidence for the pathway: by sequence model
Step 2 of 4: 3-isopropylmalate dehydratase large subunit, gene leuC (UTI89_C0079), UniProt Q1RGC5, EC 4.2.1.33
  (2R,3S)-3-isopropylmalate = (2S)-2-isopropylmalate [RHEA:32287]
  Cofactors: [4Fe-4S] cluster
  Evidence for the pathway: by sequence model
Step 2 of 4: 3-isopropylmalate dehydratase small subunit, gene leuD (UTI89_C0078), UniProt Q1RGC6, EC 4.2.1.33
  (2R,3S)-3-isopropylmalate = (2S)-2-isopropylmalate [RHEA:32287]
  Evidence for the pathway: by sequence model
Step 3 of 4: 3-isopropylmalate dehydrogenase, gene leuB (UTI89_C0080), UniProt Q1RGC4, EC 1.1.1.85
  (2R,3S)-3-isopropylmalate + NAD(+) = 4-methyl-2-oxopentanoate + CO2 + NADH [RHEA:32271]
  Cofactors: Mg(2+), Mn(2+)
  Location: Cytoplasm
  Evidence for the pathway: by sequence model
